Regulator: MOS (MOS proto-oncogene, serine/threonine kinase)
Species: Homo sapiens
Database: CollecTRI2
Regulator class: candidate transcription cofactor
Content: signed links from curated resources and from text mining of abstracts (ExTRI2); counts in brackets are statements of an increase or a decrease

Activated targets (23):
- CCNA2 (cyclin A2): ExTRI2; PMID 21303846
- CCNB1 (cyclin B1): ExTRI2; PMID 33434172
- CCND1 (cyclin D1): ExTRI2 (4 up, 0 down); PMID 9538150
- CDK1 (cyclin dependent kinase 1): ExTRI2; PMID 8649428
- CHKA (choline kinase alpha): ExTRI2; PMID 9393874
- CX3CR1 (C-X3-C motif chemokine receptor 1): ExTRI2; PMID 28256515
- FBXO43 (F-box protein 43): ExTRI2; PMID 17881560, 18946022, 18550795
- FOS (Fos proto-oncogene, AP-1 transcription factor subunit): ExTRI2 (2 up, 0 down); PMID 2150599, 1508191
- GAPDH (glyceraldehyde-3-phosphate dehydrogenase): ExTRI2; PMID 2765128
- IL10 (interleukin 10): ExTRI2 (2 up, 0 down); PMID 25517434, 25588622
- IRF1 (interferon regulatory factor 1): ExTRI2; PMID 14651778
- JUN (Jun proto-oncogene, AP-1 transcription factor subunit): ExTRI2 (6 up, 0 down); PMID 8920903, 2150599, 1508191
- MAP2K1 (mitogen-activated protein kinase kinase 1): ExTRI2 (4 up, 0 down); PMID 11080153, 7731726, 10050876
- MAP2K7 (mitogen-activated protein kinase kinase 7): ExTRI2; PMID 8131746
- MAPK1 (mitogen-activated protein kinase 1): ExTRI2; PMID 7624124
- MDK (midkine): ExTRI2 (2 up, 0 down); PMID 7706312, 15084480
- MSLN (mesothelin): ExTRI2 (7 up, 0 down); PMID 1832216, 9733431, 21584574, 21573582, 8949889, 16034193, 8137973
- MYOD1 (myogenic differentiation 1): ExTRI2 (8 up, 0 down); PMID 9804168, 10838091, 9001211, 10561505
- PLIN2 (perilipin 2): ExTRI2; PMID 37781924
- RPS6KA1 (ribosomal protein S6 kinase A1): ExTRI2; PMID 16571626
- S100A10 (S100 calcium binding protein A10): ExTRI2; PMID 8389036
- VEGFA (vascular endothelial growth factor A): ExTRI2; PMID 15169657
- VIM (vimentin): ExTRI2; PMID 8744404

Repressed targets (8):
- CSN2 (casein beta): ExTRI2; PMID 1508191
- THBS1 (thrombospondin 1): ExTRI2; PMID 35054863
- PGK2 (phosphoglycerate kinase 2): ExTRI2; PMID 7565687, 7794800
- PLAT (plasminogen activator, tissue type): ExTRI2; PMID 10976047
- NR3C1 (nuclear receptor subfamily 3 group C member 1): ExTRI2; PMID 1847998
- HPRT1 (hypoxanthine phosphoribosyltransferase 1): ExTRI2 (1 up, 1 down); PMID 8590759
- PRM2 (protamine 2): ExTRI2; PMID 7565687
- ADA (adenosine deaminase): ExTRI2 (1 up, 1 down); PMID 8590759

Targets with no sign in the literature, given a positive sign by the database's default rules (7):
- ADGRL1 (adhesion G protein-coupled receptor L1): ExTRI2; PMID 2991027
- CEBPD (CCAAT enhancer binding protein delta): ExTRI2; PMID 8314590
- KHDRBS1 (KH RNA binding domain containing, signal transduction associated 1): ExTRI2; PMID 9218124
- MAPK14 (mitogen-activated protein kinase 14): ExTRI2; PMID 24920040
- RPS6KA5 (ribosomal protein S6 kinase A5): ExTRI2; PMID 21924255
- SPIN1 (spindlin 1): ExTRI2; PMID 9590541
- STMN1 (stathmin 1): ExTRI2; PMID 9218124
